SynGO synapse annotation of Frrs1l
Organism: Mus musculus
Type: Gene Ontology causal activity model
Rationale: Figure 1: biochemical fractions of ER-enriched and synaptic membranes show FRRS1L is present on both but enriched in the ER. Figure 2: Stepwise co-expression in cultured cells showed FRRS1L is able to form protein complexes together with GRIA1, GRIA2 and and various ER-expressed AMPAR auxilliary subunits. A minority (~30%) of surface-expressed FRRS1L in mouse dissociated hippocampal neuron cultures co-localizes with PSD95/DLG4 (W. Han et al. 2017, PMID:29276473), so it stands to reason that some (but not all) ER localized FRSS1L is localized at or very near postsynapses. Based on the known transmembrane topology of this protein, "integral component of ... membrane" term was selected.. Experimental description: M&M: "Adult mice (of both sex) were used for biochemical, electrophysiological, and behavioral experiments"

Annotated activities:
1. activity of Frrs1l [PMID 31604597]
   occurs in: endoplasmic reticulum membrane (part of postsynapse) [PMID 31604597]

Gene products: Frrs1l